Proposed saxitoxin biosynthetic pathway in cyanobacteria based on intermediate characterization and bioinformatic analysis
On the Chemistry, Toxicology and Genetics of the Cyanobacterial Toxins, Microcystin, Nodularin, Saxitoxin and Cylindrospermopsin. Leanne Pearson, et al. Mar Drugs. 2010;8(5):1650-1680. PMC2885083, F8

Proposed saxitoxin biosynthetic pathway in cyanobacteria based on intermediate characterization and bioinformatic analysis. Dashed lines indicate possible alternative reactions [see text for detailed steps].
